# GlnL regulon

Organism: Bacillus licheniformis DSM 13
Source: RegPrecise 3
Regulator type: Transcription factor
Regulation mode: activator
Size: 1 genes in 1 operons
Method: comparative genomics reconstruction; positions are relative to the first gene's start codon

Regulated operons:
Operon glsA1
  Sites: TTTTGT-(4)-TTTTGT at -270 (score 8.5); TTTTGT-(4)-TTATGT at -260 (score 7.5)
  glsA1 (BLi00274): Glutaminase (EC 3.5.1.2)

Biological process: Aspartate utilization; Glutamine utilization
Effector: GlnK, sensor histidine kinase (glutamine)
Regulator family: GlnL
Regulator locus tag: BLi00276
Regulog: GlnL - Bacillales
